MNXR161082: Phospholipid: diacylglycerol acyltransferase (22:6(4Z,7Z,10Z,13Z,16Z,19Z)/20:5(5Z,8Z,11Z,14Z,17Z)/22:6(4Z,7Z,10Z,13Z,16Z,19Z))

Reaction: 1,2-Diacyl-sn-glycerol(22:6(4Z,7Z,10Z,13Z,16Z,19Z)/20:5(5Z,8Z,11Z,14Z,17Z)) (MNXM1091585) + Phosphatidylethanolamine(18:2(9Z,12Z)/22:6(4Z,7Z,10Z,13Z,16Z,19Z)) (MNXM1093897) = 1-18:2(9Z,12Z)-2-lysophosphatidylethanolamine (MNXM1091656) + Triacylglycerol (22:6(4Z,7Z,10Z,13Z,16Z,19Z)/20:5(5Z,8Z,11Z,14Z,17Z)/22:6(4Z,7Z,10Z,13Z,16Z,19Z)) (MNXM1094236)
Not balanced or not checked.

The same reaction in each source database:
- BiGG PLDAGAT_DHA_EPA_DHA_PE_16_c (Phospholipid: diacylglycerol acyltransferase (22:6(4Z,7Z,10Z,13Z,16Z,19Z)/20:5(5Z,8Z,11Z,14Z,17Z)/22:6(4Z,7Z,10Z,13Z,16Z,19Z))): 1-18:2(9Z,12Z)-2-lysophosphatidylethanolamine + Triacylglycerol (22:6(4Z,7Z,10Z,13Z,16Z,19Z)/20:5(5Z,8Z,11Z,14Z,17Z)/22:6(4Z,7Z,10Z,13Z,16Z,19Z)) = 1,2-Diacyl-sn-glycerol(22:6(4Z,7Z,10Z,13Z,16Z,19Z)/20:5(5Z,8Z,11Z,14Z,17Z)) + Phosphatidylethanolamine(18:2(9Z,12Z)/22:6(4Z,7Z,10Z,13Z,16Z,19Z))
